Reaction: glutathione disulfide + sulfite + L-cysteine = 2 glutathione + S-Sulfo-L-cysteine
Not balanced or not checked.
Compounds:
- glutathione disulfide (MNXM1371191; chebi:58297), C20H30N6O12S2, charge -2, SMILES [NH3+][C@@H](CCC(=O)N[C@@H](CSSC[C@H](NC(=O)CC[C@H]([NH3+])C(=O)[O-])C(=O)NCC(=O)[O-])C(=O)NCC(=O)[O-])C(=O)[O-]
- sulfite (MNXM726339; chebi:17359), O3S, charge -2, SMILES O=S([O-])[O-]
- L-cysteine (MNXM738068; chebi:35235), C3H7NO2S, charge 0, SMILES [NH3+][C@@H](CS)C(=O)[O-]
- glutathione (MNXM490899; chebi:57925), C10H16N3O6S, charge -1, SMILES [NH3+][C@@H](CCC(=O)N[C@@H](CS)C(=O)NCC(=O)[O-])C(=O)[O-]
- S-Sulfo-L-cysteine (MNXM732925; biggM:scys__L)

The same reaction in each source database:
- BiGG: L-Cysteine + Oxidized glutathione + H+ + Sulfite = 2 Reduced glutathione + S-Sulfo-L-cysteine

Names: S-sulfo-L-cysteine sulfite lyase

Source identifiers: BiGG SCYSSL
MetaNetX MNXR146396
